acta1b (ZFIN:ZDB-GENE-030131-55)
Organism: Danio rerio
Type: Gene Ontology causal activity model

Annotated activities:
- acta1b acts causally upstream of or within skeletal muscle fiber development [genetic interaction: PMID 29420541]
- acta1b acts causally upstream of or within embryonic heart tube development [mutant phenotype: PMID 15138499]